Type: synthetic organic

Targets:
1. Acetyl-CoA carboxylase 1 [ACACA] (inhibitor, inhibition; pIC50 7.9; human; PMID 32809824)
2. Acetyl-CoA carboxylase 2 [ACACB] (inhibitor, inhibition; pIC50 7.6; human; PMID 32809824)

Ligand: clesacostat